# Antazoline phosphate (USP)
KEGG drug D02950

[Properties]
* Formula: C17H19N3. H3PO4
* Exact mass: 363.1348
* Mol weight: 363.35

[Efficacy]
* Antiallergic, H1 receptor antagonist

[Targets]
* HRH1

[Pathways of the targets]
* Calcium signaling pathway (hsa04020)
* Neuroactive ligand-receptor interaction (hsa04080)

[Interactions]
* Drug interaction

[Class]
* Anti-allergic agent
* DG01557  Histamine receptor antagonist
* DG01482  Histamine receptor H1 antagonist

[Classification]
* Anatomical Therapeutic Chemical (ATC) classification > R RESPIRATORY SYSTEM > R01 NASAL PREPARATIONS > R01A DECONGESTANTS AND OTHER NASAL PREPARATIONS FOR TOPICAL USE > R01AC Antiallergic agents, excl. corticosteroids > R01AC04 Antazoline
* Anatomical Therapeutic Chemical (ATC) classification > R RESPIRATORY SYSTEM > R06 ANTIHISTAMINES FOR SYSTEMIC USE > R06A ANTIHISTAMINES FOR SYSTEMIC USE > R06AX Other antihistamines for systemic use > R06AX05 Antazoline
* Drug groups > Anti-allergic agent > DG01557  Histamine receptor antagonist > DG01482  Histamine receptor H1 antagonist > DG01037  Antazoline
* Target-based classification of drugs > G Protein-coupled receptors > Rhodopsin family > Histamine > HRH1
* Rx-to-OTC switch list in the USA [br08315.html]

[Comment]
* ATC code: R01AC04 R06AX05
* Chemical structure group: DG01037

[Cross-references]
* CAS: 154-68-7
* PubChem: 17397107
* LigandBox: D02950
* NIKKAJI: J244.805J
